Relations of Homo sapiens GLI2 in Comparative Toxicogenomics Database, through Pathway Commons
This database curates links between chemicals and genes. Its gene-to-gene pairs are inferred by rule, often only because both genes are linked to the same chemical, so the cited papers may not show a direct effect.

GLI2 controls expression of BCL2 [PMID 22087285]; FAS [PMID 22087285]; GLI1 [PMID 9636069, 10075717, 11748151, 12361967, 12435627, 14723851 and 6 more]; PDGFRA [PMID 22087285]; TNFRSF10A [PMID 22087285]; TNFRSF10B [PMID 22087285].
GLI2 has its expression controlled by AGT; HSPA1A [PMID 30600586]; NOG [PMID 27188386]; SHH [PMID 33070227]; TGFB1 [PMID 30165855]; TP53 [PMID 19363521].
GLI2 is affected by (-)-epigallocatechin 3-gallate [PMID 22079256]; 17beta-estradiol [PMID 14699072, 22574217, 30165855]; 2,2',4,4'-Tetrabromodiphenyl ether [PMID 32653021]; 3,3',4,4'-tetrachlorobiphenyl [PMID 20638727]; 5-aza-2'-deoxycytidine [PMID 19363521]; Aflatoxin B2 alpha [PMID 30157460]; Arsenic [PMID 25304211]; Arsenic Trioxide [PMID 23861973, 24685274, 25945059]; CGP 52608 [PMID 28238834]; Delta(9)-tetrahydrocannabinol [PMID 29691375]; FR900359 [PMID 37730182]; Glucose [PMID 33992720]; LY294002 [PMID 30600586]; N(alpha)-methyl-L-tryptophan [PMID 31054353]; Nor-9-carboxy-delta9-THC [PMID 30521419]; Selenium [PMID 19244175]; Silver [PMID 26551752, 27131904]; Vitamin E [PMID 19244175]; aflatoxin B1 [PMID 27153756]; all-trans-retinoic acid [PMID 21934132]; aristolochic acid A [PMID 33212167]; aspartame [PMID 33992720]; benzo[a]pyrene [PMID 30157460, 32234424]; benzo[a]pyrene diol epoxide I [PMID 19150397]; benzo[e]pyrene [PMID 30157460].
GLI2 is affected by bisphenol A [PMID 31601247]; captopril [PMID 31181250]; cisplatin [PMID 27392435]; crotonaldehyde [PMID 20471460]; dexamethasone [PMID 25047013]; dorsomorphin [PMID 27188386]; embelin [PMID 24694877]; formaldehyde [PMID 23416264, 30600586]; gallic acid [PMID 34408198]; gemcitabine [PMID 20103597]; goralatide [PMID 31181250]; methapyrilene [PMID 30157460]; methylisothiazolinone [PMID 31629900]; methylmercury chloride [PMID 23179753, 26272509, 27188386]; paracetamol [PMID 22230336, 33387578]; potassium chromate [PMID 22079256]; quercetin [PMID 33070227]; silicon dioxide [PMID 23806026]; sunitinib [PMID 31533062]; temozolomide [PMID 31758290]; trichostatin A [PMID 24935251, 26272509, 27188386]; valproic acid [PMID 19101580, 23179753, 26272509, 27188386, 28001369].
GLI2 is in a complex with RORA.